A glycan

## Properties
- Mass: 383.4
- Composition: (Gal)1 (GalNAc)1

Name of this glycan: (Gal)1 (GalNAc)1
KEGG glycan G02641

## Cross-references
- CCSD
- GlyTouCan: G67200RM
- JCGGDB: JCGG-STR007169
